BDNF enhancement of glutamate-induced phase shifting in the SCN, and potential locations in the signaling pathway where ethanol could inhibit this process
ACUTE ETHANOL MODULATES GLUTAMATERGIC AND SEROTONERGIC PHASE SHIFTS OF THE MOUSE CIRCADIAN LOCK IN VITRO. Rebecca A. Prosser, et al. Neuroscience. ;152(3):837-848. PMC2377014, F10

Model for BDNF enhancement of glutamate-induced phase shifting in the SCN, and potential locations in the signaling pathway where ethanol could inhibit this process. Glutamate released from the retinohypothalamic nerve terminals (RHT) activates post-synaptic NMDA receptors, induces an increase in intracellular Ca2+, and activates NOS to produce NO. Subsequent downstream processes lead to phase delays or phase advances, depending on the time of stimulation (early or late night, respectively) by altering transcription of circadian clock genes. Full activation of these processes requires phosphorylation of the NMDA receptors through BDNF/TrkB receptor activation of a Src family kinase. Ethanol could inhibit BDNF/TrkB enhancement of glutamate signaling through several different mechanisms. Glutamate inhibition of serotonergic phase shifting during the subjective day involves processes downstream from NO generation. GC: guanylate cyclase, cGMP: cyclic GMP; MAPK: mitogen-activated kinase; CREB: cyclic AMP-dependent response element binding protein; Ryn: ryanodine receptor.

Candidate Homo sapiens genes, from OCR of the figure and alias matching: BDNF, SRC, C2, GC
